Hijacking a biosynthetic pathway yields a glycosyltransferase inhibitor within cells
Hijacking a biosynthetic pathway yields a glycosyltransferase inhibitor within cells. Tracey M. Gloster, et al. Nat Chem Biol. 2011 Mar;7(3):174-181. PMC3202988, F8

.
